FDFT1 (farnesyl-diphosphate farnesyltransferase 1)
Signalling relations curated in SPIKE. Organism: Homo sapiens.

Interacts with: RUVBL1 (IP) [PMID 17353931]; ARL6IP1 (IP) [PMID 16169070]; SHPRH (IP) [PMID 16169070]; TMEM43 (IP) [PMID 16169070]; PSTPIP1 (IP) [PMID 17353931]; FYB2 (Y2H) [PMID 17145710]; ANXA5 (IP) [PMID 16169070]; RUVBL2 (IP) [PMID 16169070]; SMNDC1 (IP) [PMID 17353931]